MNXR168219: formate dehydrogenase (coenzyme F420)

Reaction: oxidized coenzyme F420-(gamma-L-Glu)(n) + formate = reduced coenzyme F420-(gamma-L-Glu)(n) + CO2
Not balanced or not checked.
EC numbers: 1.17.98.3 (formate dehydrogenase (coenzyme F420))

The same reaction in each source database:
- Rhea 42764: oxidized coenzyme F420-(gamma-L-Glu)(n) + formate + 2 H(+) = reduced coenzyme F420-(gamma-L-Glu)(n) + CO2
